SynGO synapse annotation of Adra2a
GO-CAM causal activity model. Organism: Rattus norvegicus.
Rationale: Pre-embedding immuno-peroxidase labelling for electron microscopy indicates the presence of Alpha2A Adrenergic receptor (Alpha2A-AR) immunoreactivity in some dendrites and spines in the hippocampus (Fig. 3, 4, 6, 8, 9). Immunoreactive postsynapses were "exclusively asymmetric contacts". Alpha2A-AR immunoreactivity was often intense at the postsynaptic density and perisynaptic region (figure legend Fig. 3). Preabsorption of the antibody with the peptide completely abolishes immunostaining (Fig. 1C).. Experimental description: Fourteen adult male Sprague-Dawley rats (250-300 g;Hilltop Labs, Scottdale, PA) were used in the study.
Gene products: Adra2a

Annotated activities:
1. activity of Adra2a [electron microscopy, immunodetection assay: PMID 9596526]
   occurs in: postsynaptic density membrane (part of glutamatergic synapse (part of hippocampal formation)) [PMID 9596526]